MNXR169610: reaction in the MetaNetX namespace

Reaction: reduced [NADPH--hemoprotein reductase] (MNXM1090405) + (4Z,7Z,10Z,13Z,16Z,19Z)-docosahexaenoate (MNXM7161) + O2 (MNXM735438) = oxidized [NADPH--hemoprotein reductase] (MNXM1090406) + 13,14-epoxy-(4Z,7Z,10Z,16Z,19Z)-docosapentaenoate (MNXM33321) + H2O (WATER)
Not balanced or not checked.

The same reaction in each source database:
- Rhea 51088: (4Z,7Z,10Z,13Z,16Z,19Z)-docosahexaenoate + reduced [NADPH--hemoprotein reductase] + O2 = 13,14-epoxy-(4Z,7Z,10Z,16Z,19Z)-docosapentaenoate + oxidized [NADPH--hemoprotein reductase] + H2O + H(+)
